Ortholog: LysR family transcriptional regulator, regulator of the ytmI operon
KEGG ortholog K21960
Symbol: ytlI

## Functional classification
  KEGG Orthology (KO) > Brite Hierarchies > Protein families: genetic information processing > Transcription factors
  Transcription factors > Prokaryotic Type > Helix-turn-helix > LysR family

## Genes in model organisms
  Bacillus subtilis subsp. subtilis 168: ytlI

## Cross-references
  COG: COG0583

## References
  Burguiere P et al. Regulation of the Bacillus subtilis ytmI operon, involved in sulfur metabolism. J Bacteriol 187:6019-30 (2005) doi:10.1128/JB.187.17.6019-6030.2005
